nogalonic acid methyl ester cyclase
EC 5.5.1.26
Class: Isomerases > Intramolecular lyases > Intramolecular lyases (only sub-subclass identified to date)
Systematic name: nogalaviketone lyase (ring-opening)
Also called: methyl nogalonate cyclase; SnoaL (gene name); methyl nogalonate lyase (cyclizing)

Reaction:
- nogalaviketone = methyl nogalonate

Reactions in KEGG:
- Methyl nogalonate <=> Nogalaviketone (R09328)

Substrates:
- nogalaviketone

Products:
- methyl nogalonate

Pathways:
- Biosynthesis of type II polyketide products (map01057)
- Metabolic pathways (map01100)
- Biosynthesis of secondary metabolites (map01110)

Comment:
- The enzyme, characterized from the bacterium Streptomyces nogalater, is involved in the biosynthesis of the aromatic polyketide nogalamycin.

Orthologs:
- nogalonic acid methyl ester cyclase / aklanonic acid methyl ester cyclase (snoaL, dnrD, K15943)

History:
- EC 5.5.1.26 created 2015

References:
- Sultana A et al. Structure of the polyketide cyclase SnoaL reveals a novel mechanism for enzymatic aldol condensation. EMBO J 23:1911-21 (2004) PMID:15071504
- Sultana A et al. Crystallization and preliminary crystallographic data of SnoaL, a polyketide cyclase in nogalamycin biosynthesis. Acta Crystallogr D Biol Crystallogr 60:1118-20 (2004) PMID:15159574
